Type: synthetic organic

Targets:
1. glutaminyl-peptide cyclotransferase [QPCT] (inhibitor, inhibition; pIC50 8.4; human; PMID 38097557)
2. glutaminyl-peptide cyclotransferase like [QPCTL] (inhibitor, inhibition; pIC50 8.5; human; PMID 38097557)

Ligand: QP5038